Pyruvate metabolism (pathway)

ModelSEED model template for microbial. Each reaction is followed by the functional roles that bring it into a model.

Pyruvate + TPP + H+ => CO2 + 2-Hydroxyethyl-ThPP (rxn00011; conditional)
  requires: Pyruvate decarboxylase (EC 4.1.1.1) OR Acetolactate synthase small subunit (EC 2.2.1.6), predicted, Archaeal type OR (Acetolactate synthase small subunit (EC 2.2.1.6) AND Acetolactate synthase large subunit (EC 2.2.1.6)) OR Acetolactate synthase small subunit (EC 2.2.1.6), Xanthomonadales type OR Acetolactate synthase small subunit (EC 2.2.1.6), predicted OR Acetolactate synthase small subunit (EC 2.2.1.6), predicted, Archaeal type 2 OR Acetolactate synthase, catabolic (EC 2.2.1.6) OR Pyruvate dehydrogenase E1 component (EC 1.2.4.1) OR (Pyruvate dehydrogenase E1 component alpha subunit (EC 1.2.4.1) AND Pyruvate dehydrogenase E1 component beta subunit (EC 1.2.4.1)) OR acetolactate synthase (EC 2.2.1.6) OR pyruvate decarboxylase (EC 4.1.1.1)
ATP + Phosphate + Pyruvate <=> PPi + AMP + Phosphoenolpyruvate + H+ (rxn00151; conditional)
  requires: Pyruvate,phosphate dikinase (EC 2.7.9.1)
ATP + Oxaloacetate => ADP + CO2 + Phosphoenolpyruvate (rxn00247; conditional)
  requires: Phosphoenolpyruvate carboxykinase [ATP] (EC 4.1.1.49)
PPi + Oxaloacetate => Phosphate + CO2 + Phosphoenolpyruvate (rxn00252; conditional)
Oxaloacetate + GTP => CO2 + GDP + Phosphoenolpyruvate (rxn00305; conditional)
  requires: Phosphoenolpyruvate carboxykinase [GTP] (EC 4.1.1.32)
Oxaloacetate + ITP <=> CO2 + Phosphoenolpyruvate + IDP (rxn00519; conditional)
CO2 + Pyruvate <=> H+ + enol-Oxaloacetate (rxn00164; conditional)
O2 + Phosphate + Pyruvate + H+ => CO2 + H2O2 + Acetylphosphate (rxn00152; conditional)
  requires: Pyruvate oxidase (EC 1.2.3.3)
H2O + Acetylphosphate => Phosphate + Acetate + H+ (rxn00227; conditional)
  requires: Acylphosphate phosphohydrolase (EC 3.6.1.7), putative
ATP + CoA + Acetate <=> ADP + Phosphate + Acetyl-CoA (rxn00172; conditional)
  requires: Acetyl-CoA synthetase (ADP-forming) alpha chain (EC 6.2.1.13) OR Acetyl-CoA synthetase (ADP-forming) beta chain (EC 6.2.1.13)
Acetyl-CoA + Formate <=> CoA + Pyruvate (rxn00157; conditional)
  requires: Pyruvate formate-lyase (EC 2.3.1.54) OR Pyruvate formate-lyase activating enzyme (EC 1.97.1.4)
O2 + CoA + Pyruvate + H+ <=> CO2 + Acetyl-CoA + H2O2 (rxn00156; conditional)
H2O + Acetyl-CoA <=> CoA + Acetate + H+ (rxn00170; conditional)
PPi + Acetate <=> Phosphate + Acetylphosphate (rxn00230; conditional)
CoA + Acetyl adenylate <=> AMP + Acetyl-CoA + H+ (rxn00176; conditional)
ATP + Acetyl-CoA + H2CO3 <=> ADP + Phosphate + H+ + Malonyl-CoA (rxn00533; conditional)
  requires: Biotin carboxylase (EC 6.3.4.14) OR Biotin carboxyl carrier protein
H2O + Acetyl-CoA + 2-Oxoglutarate => CoA + H+ + Homocitrate (rxn00202; conditional)
  requires: Homocitrate synthase (EC 2.3.3.14)
Acetyl-CoA + Propionate <=> Acetate + Propionyl-CoA (rxn00677; conditional)
Acetyl-CoA + Succinate <=> Acetate + Succinyl-CoA (rxn25164; gapfilling)
ATP + Acetate + H+ <=> PPi + Acetyl adenylate (rxn00226; conditional)
CoA + H+ + (R)-2-Ethylmalate <=> H2O + Acetyl-CoA + 2-Oxobutyrate (rxn00739; conditional)
  requires: 2-ethylmalate synthase (EC 2.3.3.6)
Acetyl-CoA + Dihydrolipoamide <=> CoA + S-Acetyldihydrolipoamide (rxn01871; conditional)
  requires: Dihydrolipoamide acetyltransferase component of pyruvate dehydrogenase complex (EC 2.3.1.12) OR Dihydrolipoamide acetyltransferase component (E2) of acetoin dehydrogenase complex (EC 2.3.1.-)
Lipoamide + 2-Hydroxyethyl-ThPP <=> TPP + S-Acetyldihydrolipoamide (rxn02342; conditional)
  requires: Pyruvate dehydrogenase E1 component (EC 1.2.4.1) OR (Pyruvate dehydrogenase E1 component alpha subunit (EC 1.2.4.1) AND Pyruvate dehydrogenase E1 component beta subunit (EC 1.2.4.1))
H2O + NAD + L-Lactaldehyde <=> NADH + 2 H+ + L-Lactate (rxn01053; conditional)
  requires: Aldehyde dehydrogenase B (EC 1.2.1.22) OR Lactaldehyde dehydrogenase involved in fucose or rhamnose utilization (EC 1.2.1.22) OR (Predicted lactaldehyde dehydrogenase (EC 1.2.1.22) AND Predicted rhamnulose-1-phosphate aldolase (EC 4.1.2.19)) OR Aldehyde dehydrogenase A (EC 1.2.1.22)
2 Cytochrome c3+ + L-Lactate <=> Pyruvate + 2 Cytochrome c2+ (rxn00145; conditional)
  requires: L-lactate dehydrogenase (EC 1.1.1.27) OR L-lactate dehydrogenase (cytochrome) (EC 1.1.2.3)
ATP + Pyruvate + H2CO3 <=> ADP + Phosphate + Oxaloacetate + H+ (rxn00250; conditional)
  requires: Pyruvate carboxyl transferase subunit B (EC 6.4.1.1) OR Pyruvate carboxyl transferase subunit A (EC 6.4.1.1) OR Pyruvate carboxyl transferase (EC 6.4.1.1)
Oxaloacetate + H+ => CO2 + Pyruvate (rxn00162; conditional)
  requires: Oxaloacetate decarboxylase gamma chain (EC 4.1.1.3) OR Oxaloacetate decarboxylase alpha chain (EC 4.1.1.3) OR Oxaloacetate decarboxylase, divalent-cation-dependent (EC 4.1.1.3) OR Oxaloacetate decarboxylase involved in citrate fermentation, predicted (EC 4.1.1.3) OR Biotin carboxyl carrier protein of oxaloacetate decarboxylase OR Oxaloacetate decarboxylase beta chain (EC 4.1.1.3) OR Oxaloacetate decarboxylase involved in citrate fermentation (EC 4.1.1.3) OR malate dehydrogenase (oxaloacetate-decarboxylating) (EC 1.1.1.38) OR malate dehydrogenase (oxaloacetate-decarboxylating) (NADP+) (EC 1.1.1.40)
Pyruvate + NTP <=> Phosphoenolpyruvate + H+ + NDP (rxn01667; conditional)
H2O + NAD + D-Lactaldehyde <=> NADH + 2 H+ + D-Lactate (rxn01273; conditional)
2 Cytochrome c3+ + D-Lactate <=> Pyruvate + 2 Cytochrome c2+ (rxn00146; conditional)
  requires: D-lactate dehydrogenase (EC 1.1.1.28) OR D-lactate dehydrogenase (cytochrome) (EC 1.1.2.4)
H2O + Pyruvate + Q <=> CO2 + Acetate + QH2 (rxn12210; gapfilling)
H2O + (R)-S-Lactoylglutathione => GSH + H+ + D-Lactate (rxn01274; conditional)
  requires: Hydroxyacylglutathione hydrolase (EC 3.1.2.6)
NAD + D-Lactate <=> NADH + Pyruvate + H+ (rxn00500; conditional)
  requires: D-lactate dehydrogenase (EC 1.1.1.28)
H2O + NAD + 2-Oxopropanal <=> NADH + Pyruvate + 2 H+ (rxn00149; conditional)
H2O + NADP + 2-Oxopropanal <=> NADPH + Pyruvate + 2 H+ (rxn00150; conditional)
NAD + L-Malate => NADH + CO2 + Pyruvate (rxn00159; conditional)
  requires: Malolactic enzyme (EC 1.-.-.-) OR NAD-dependent malic enzyme (EC 1.1.1.38) OR malate dehydrogenase (oxaloacetate-decarboxylating) (EC 1.1.1.38) OR malate dehydrogenase (decarboxylating) (EC 1.1.1.39)
NADP + L-Malate => NADPH + CO2 + Pyruvate (rxn00161; conditional)
  requires: NADP-dependent malic enzyme (EC 1.1.1.40) OR malate dehydrogenase (oxaloacetate-decarboxylating) (NADP+) (EC 1.1.1.40)
NAD + L-Lactate <=> NADH + Pyruvate + H+ (rxn00499; conditional)
  requires: L-lactate dehydrogenase (EC 1.1.1.27)
Oxaloacetate + L-Lactate <=> Pyruvate + L-Malate (rxn01054; conditional)
  requires: lactate---malate transhydrogenase (EC 1.1.99.7)
NADP + L-Malate <=> NADPH + Oxaloacetate + H+ (rxn00249; conditional)
  requires: malate dehydrogenase (NADP+) (EC 1.1.1.82)
FAD + L-Malate <=> Oxaloacetate + FADH2 (rxn00935; conditional)
  requires: Malate:quinone oxidoreductase (EC 1.1.5.4) OR malate dehydrogenase (quinone) (EC 1.1.5.4)
L-Malate <=> H2O + Fumarate (rxn00799; conditional)
  requires: Fumarate hydratase class I, aerobic (EC 4.2.1.2) OR Fumarate hydratase class I (EC 4.2.1.2) OR Fumarate hydratase class I, anaerobic (EC 4.2.1.2) OR Fumarate hydratase class II (EC 4.2.1.2) OR fumarate hydratase (EC 4.2.1.2)
NADP + L-Lactaldehyde <=> NADPH + H+ + 2-Oxopropanal (rxn01618; conditional)
  requires: NADPH-dependent methylglyoxal reductase (D-lactaldehyde dehydrogenase)
H2O + 2-Oxopropanal <=> H+ + D-Lactate (rxn08659; conditional)
D-Lactate + 2 Ferricytochrome c-553 <=> Pyruvate + 2 Ferrocytochrome c-553 (rxn15020; conditional)
  requires: D-lactate dehydrogenase (cytochrome c-553) (EC 1.1.2.5)
NAD + D-Lactaldehyde <=> NADH + H+ + 2-Oxopropanal (rxn01831; conditional)
  requires: methylglyoxal reductase (NADH-dependent) (EC 1.1.1.78) OR glyoxylate reductase (NADP+) (EC 1.1.1.79)
(R)-S-Lactoylglutathione <=> GSH + 2-Oxopropanal (rxn01834; conditional)
  requires: Lactoylglutathione lyase (EC 4.4.1.5)
enol-Oxaloacetate <=> H2O + 2-Butynedioic acid (rxn02917; conditional)
H2O + H+ + 2-Butynedioic acid <=> CO2 + Pyruvate (rxn00163; conditional)
Succinate + Q <=> Fumarate + QH2 (rxn06109; conditional)
O2 + L-Lactate <=> H2O + CO2 + Acetate (rxn00229; conditional)
H2O + NAD + Acetaldehyde => NADH + Acetate + 2 H+ (rxn00506; conditional)
  requires: Aldehyde dehydrogenase (EC 1.2.1.3)
H2O + NADP + Acetaldehyde <=> NADPH + Acetate + 2 H+ (rxn00507; conditional)
L-Lactate <=> Formate + Acetaldehyde (rxn00542; conditional)
H2O + Acetaldehyde + Pyrroloquinoline-quinone <=> Acetate + H+ + PQQH2 (rxn00749; conditional)
L-Lactate <=> D-Lactate (rxn01057; conditional)
H2O + Acetyl-CoA + 2-Oxovalerate <=> CoA + H+ + 2-Propylmalate (rxn03432; gapfilling)
Acetyl-CoA + Enzyme N6-(dihydrolipoyl)lysine <=> CoA + [Dihydrolipoyllysine-residue acetyltransferase] S-acetyldihydrolipoyllysine (rxn31433; gapfilling)